TMEM14C (transmembrane protein 14C)
Signalling relations curated in SPIKE. Organism: Homo sapiens.

Interacts with: CDC34 (Y2H) [PMID 19549727]